Molecular chaperone Hsp31 and glyoxalase 3 (hchA, b1967, UniProt P31658); also called Aminopeptidase HchA, D-lactate dehydratase, Glyoxalase III, Holdase, Holding molecular chaperone

Organism: Escherichia coli K-12 MG1655
EC: 3.1.2.-, 3.5.1.-, 3.5.1.124, 4.2.1.130
Specific function: Functions as a holding molecular chaperone (holdase) which stabilizes unfolding intermediates and rapidly releases them in an active form once stress has abated. Plays an important role in protecting cells from severe heat shock and starvation, as well as in acid resistance of stationary-phase cells. It uses temperature-induced exposure of structured hydrophobic domains to capture and stabilizes early unfolding and denatured protein intermediates under severe thermal stress. Catalyzes the conversion of methylglyoxal (MG) to D-lactate in a single glutathione (GSH)-independent step. It can also use phenylglyoxal as substrate. Glyoxalase activity protects cells against dicarbonyl stress. Displays an aminopeptidase activity that is specific against peptide substrates with alanine or basic amino acids (lysine, arginine) at N-terminus. Functions as a holding molecular chaperone (holdase) which stabilizes unfolding intermediates and rapidly releases them in an active form once stress has abated. Plays an important role in protecting cells from severe heat shock and starvation, as well as in acid resistance of stationary-phase cells. It uses temperature-induced exposure of structured hydrophobic domains to capture and stabilizes early unfolding and denatured protein intermediates under severe thermal stress. Catalyzes the conversion of methylglyoxal (MG) to D-lactate in a single glutathione (GSH)-independent step. It can also use phenylglyoxal as substrate. Glyoxalase activity protects cells against dicarbonyl stress. Displays an aminopeptidase activity that is specific against peptide substrates with alanine or basic amino acids (lysine, arginine) at N-terminus.

Reactions:
D-Lactic acid => Pyruvaldehyde + Water (PMID 22102590)

Pathways:
Microbial metabolism in diverse environments (ec01120); Pyruvate metabolism (ec00620)

Metabolites:
D-Lactic acid; Hydrogen ion; Phenylglyoxal; Pyruvaldehyde; Water

References:
PMID 9278503, PMID 16738553, PMID 9097040, PMID 12077448, PMID 12939276, PMID 15550391, PMID 12565879, PMID 7848303, PMID 14731284, PMID 16796689, PMID 17158627, PMID 12621151, PMID 14691241, PMID 12235139, PMID 15173574, PMID 21696459, PMID 8455549, PMID 14500888